arvelexin
Rattus norvegicus, Comparative Toxicogenomics Database, MeSH C500823

Interactions in context:
- arvelexin analog inhibits the reaction [Carrageenan results in increased expression of MPO protein] (PMID 25451575)
- arvelexin analog inhibits the reaction [Carrageenan results in increased expression of PTGES protein] (PMID 25451575)
